Pathway: NAD(+) biosynthesis
Organism: Yersinia pseudotuberculosis serotype I (strain IP32953)

Class: Cofactor biosynthesis

Sub-pathway: nicotinate D-ribonucleotide from nicotinate
Step 1 of 1: Nicotinate phosphoribosyltransferase, gene pncB (YPTB1437), UniProt Q66CG6, EC 6.3.4.21
  5-phospho-alpha-D-ribose 1-diphosphate + nicotinate + ATP + H2O = nicotinate beta-D-ribonucleotide + ADP + phosphate + diphosphate [RHEA:36163]
  Function: Catalyzes the synthesis of beta-nicotinate D-ribonucleotide from nicotinate and 5-phospho-D-ribose 1-phosphate at the expense of ATP.
  Evidence for the pathway: by sequence model

Sub-pathway: deamido-NAD(+) from nicotinate D-ribonucleotide
Step 1 of 1: Probable nicotinate-nucleotide adenylyltransferase, gene nadD (YPTB1100), UniProt Q66DE6, EC 2.7.7.18
  nicotinate beta-D-ribonucleotide + ATP + H(+) = deamido-NAD(+) + diphosphate [RHEA:22860]
  Function: Catalyzes the reversible adenylation of nicotinate mononucleotide (NaMN) to nicotinic acid adenine dinucleotide (NaAD).
  Evidence for the pathway: by sequence model

Sub-pathway: quinolinate from iminoaspartate
Step 1 of 1: Quinolinate synthase, gene nadA (YPTB1162), UniProt Q66D87, EC 2.5.1.72
  iminosuccinate + dihydroxyacetone phosphate => quinolinate + phosphate + 2 H2O + H(+) [RHEA:25888]
  Cofactors: [4Fe-4S] cluster
  Location: Cytoplasm
  Function: Catalyzes the condensation of iminoaspartate with dihydroxyacetone phosphate to form quinolinate.
  Evidence for the pathway: by sequence model
